Mechanism research and treatment progress of NAD pathway related molecules in tumor immune microenvironment
Mechanism research and treatment progress of NAD pathway related molecules in tumor immune microenvironment. QinChen Xu, et al. Cancer Cell Int. 2022;22:242. PMC9338646, F1

NAD + metabolism and TIME. A NAD + is synthesized by three pathways: Kynurenine pathway, Preiss-Handler pathway, and salvage pathway. Under the action of key synthetases such as NAMPT and consuming enzymes such as sirtuins, PARP, and CD38, NAD+ is continuously synthesized and consumed, which generates a large amount of ATP for the maintenance of cell life activities. B The cells in the tumor immune microenvironment mainly include anti-tumor cells and pro-tumor cells. The former mainly include cytotoxic T cells (CTLs), NK cells, dendritic cells (DC), M1 macrophages, and N1 neutrophils. The latter mainly includes M2 macrophages, bone marrow-derived inhibitory cells (MDSC) and regulatory T cells (Treg). These cells influence tumors through a variety of signaling pathways and cytokines

Automatic matches of the figure's words to Homo sapiens gene names (unchecked): SIRT3, SIRT4, SIRT5, NAMPT, SHE, QPRT, NAPRT, NADK, CD7, CD38, SIRT7, SIRT1, SIRT6, MMP9
